SBML model, repository biomodels-net/path2models: Insulin signaling pathway

Organism: Homo sapiens
Annotated as: KEGG hsa04910

Model of “Insulin signaling pathway” in “Homo sapiens (human)”
Insulin binding to its receptor results in the tyrosine phosphorylation of insulin receptor substrates (IRS) by the insulin receptor tyrosine kinase (INSR). This allows association of IRSs with the regulatory subunit of phosphoinositide 3-kinase (PI3K). PI3K activates 3-phosphoinositide-dependent protein kinase 1 (PDK1), which activates Akt, a serine kinase. Akt in turn deactivates glycogen synthase kinase 3 (GSK-3), leading to activation of glycogen synthase (GYS) and thus glycogen synthesis. Activation of Akt also results in the translocation of GLUT4 vesicles from their intracellular pool to the plasma membrane, where they allow uptake of glucose into the cell. Akt also leads to mTOR-mediated activation of protein synthesis by eIF4 and p70S6K. The translocation of GLUT4 protein is also elicited through the CAP/Cbl/TC10 pathway, once Cbl is phosphorylated by INSR. Other signal transduction proteins interact with IRS including GRB2. GRB2 is part of the cascade including SOS, RAS, RAF and MEK that leads to activation of mitogen-activated protein kinase (MAPK) and mitogenic responses in the form of gene transcription. SHC is another substrate of INSR. When tyrosine phosphorylated, SHC associates with GRB2 and can thus activate the RAS/MAPK pathway independently of IRS-1.
Original Entry
KGML comment: “Creation date: Mar 2, 2011 17:30:29 +0900 (GMT+09:00)”
KGML version was: 0.71

Compartments: Insulin signaling pathway (size 1)

Species
- TSC1: symbol qual_TSC1; KEGG hsa:7248; GeneID 7248; OMIM:605284; Ensembl ENSG00000165699; UniProt Q92574 TSC1; UniProt Q86WV8; UniProt Q32NF0; UniProt B7Z897 TSC1. Original Kegg Entry Description for “TSC1, KIAA0243, LAM, MGC86987, TSC”: tuberous sclerosis 1
- INPP5K: symbol qual_INPP5K; KEGG hsa:51763; GeneID 51763; OMIM:607875; Ensembl ENSG00000132376; UniProt Q9BT40 INPP5K; hgnc HGNC:33882; EC 3.1.3.56. Original Kegg Entry Description for “INPP5K, PPS, SKIP”: inositol polyphosphate-5-phosphatase K (EC:3.1.3.56)
- INPP5D: symbol qual_INPP5D; KEGG hsa:3635; GeneID 3635; OMIM:601582; Ensembl ENSG00000168918; UniProt Q92835 INPP5D; hgnc HGNC:6079; EC 3.1.3.n1. Original Kegg Entry Description for “INPP5D, MGC104855, MGC142140, MGC142142, SHIP, SHIP1, SIP-145, hp51CN”: inositol polyphosphate-5-phosphatase, 145kDa (EC:3.1.3.n1)
- IKBKB: symbol qual_IKBKB; KEGG hsa:3551; GeneID 3551; OMIM:603258; Ensembl ENSG00000104365; UniProt O14920 IKBKB; UniProt B4E0U4 IKBKB; hgnc HGNC:5960; EC 2.7.11.10. Original Kegg Entry Description for “IKBKB, FLJ33771, FLJ36218, FLJ38368, FLJ40509, IKK-beta, IKK2, IKKB, MGC131801, NFKBIKB”: inhibitor of kappa light polypeptide gene enhancer in B-cells, kinase beta (EC:2.7.11.10)
- MAPK: symbol qual_MAPK; KEGG hsa:5599; KEGG hsa:5601; KEGG hsa:5602; GeneID 5599; GeneID 5601; GeneID 5602; OMIM:601158; OMIM:602896. Original Kegg Entry Description for “MAPK8, JNK, JNK1, JNK1A2, JNK21B1/2, PRKM8, SAPK1”: mitogen-activated protein kinase 8 Description for “MAPK9, JNK-55, JNK2, JNK2A, JNK2ALPHA, JNK2B, JNK2BETA, PRKM9, SAPK, p54a, p54aSAPK”: mitogen-activated protein kinase 9 (EC:2.7.11.24) Description for “MAPK10, FLJ12099, FLJ33785, JNK3, JNK3A, MGC50974, PRKM10, p493F12, p54bSAPK”: mitogen-activated protein kinase 10 (EC:2.7.11.24)
- PTPRF: symbol qual_PTPRF; KEGG hsa:5792; GeneID 5792; OMIM:179590; Ensembl ENSG00000142949; UniProt P10586 PTPRF; hgnc HGNC:9670; EC 3.1.3.48. Original Kegg Entry Description for “PTPRF, FLJ43335, FLJ45062, FLJ45567, LAR”: protein tyrosine phosphatase, receptor type, F (EC:3.1.3.48)
- PTPN1: symbol qual_PTPN1; KEGG hsa:5770; GeneID 5770; OMIM:176885; Ensembl ENSG00000196396; UniProt P18031 PTPN1; UniProt A8K3M3; hgnc HGNC:9642; EC 3.1.3.48. Original Kegg Entry Description for “PTPN1, PTP1B”: protein tyrosine phosphatase, non-receptor type 1 (EC:3.1.3.48)
- SOCS: symbol qual_SOCS; KEGG hsa:122809; KEGG hsa:8651; KEGG hsa:8835; KEGG hsa:9021; GeneID 122809; GeneID 8651; GeneID 8835; GeneID 9021. Original Kegg Entry Description for “SOCS4, DKFZp686J1568, SOCS7”: suppressor of cytokine signaling 4 Description for “SOCS1, CIS1, CISH1, JAB, SOCS-1, SSI-1, SSI1, TIP3”: suppressor of cytokine signaling 1 Description for “SOCS2, CIS2, Cish2, SOCS-2, SSI-2, SSI2, STATI2”: suppressor of cytokine signaling 2 Description for “SOCS3, ATOD4, CIS3, Cish3, MGC71791, SOCS-3, SSI-3, SSI3”: suppressor of cytokine signaling 3
- ELK1: symbol qual_ELK1; KEGG hsa:2002; GeneID 2002; OMIM:311040; Ensembl ENSG00000126767; UniProt P19419 ELK1; hgnc HGNC:3321. Original Kegg Entry Description for “ELK1”: ELK1, member of ETS oncogene family
- MKNK: symbol qual_MKNK; KEGG hsa:2872; KEGG hsa:8569; GeneID 2872; GeneID 8569; OMIM:605069; OMIM:606724; Ensembl ENSG00000099875; Ensembl ENSG00000079277. Original Kegg Entry Description for “MKNK2, GPRK7, MNK2”: MAP kinase interacting serine/threonine kinase 2 Description for “MKNK1, MNK1”: MAP kinase interacting serine/threonine kinase 1 (EC:2.7.11.1)
- MAPK: symbol qual_MAPK_1; KEGG hsa:5594; KEGG hsa:5595; GeneID 5594; GeneID 5595; OMIM:176948; OMIM:601795; Ensembl ENSG00000100030; Ensembl ENSG00000102882. Original Kegg Entry Description for “MAPK1, ERK, ERK2, ERT1, MAPK2, P42MAPK, PRKM1, PRKM2, p38, p40, p41, p41mapk”: mitogen-activated protein kinase 1 Description for “MAPK3, ERK-1, ERK1, ERT2, HS44KDAP, HUMKER1A, MGC20180, P44ERK1, P44MAPK, PRKM3, p44-ERK1, p44-MAPK”: mitogen-activated protein kinase 3
- FASN: symbol qual_FASN; KEGG hsa:2194; GeneID 2194; OMIM:600212; Ensembl ENSG00000169710; UniProt P49327 FASN; hgnc HGNC:3594; EC 2.3.1.41; EC 1.3.1.10. Original Kegg Entry Description for “FASN, FAS, MGC14367, MGC15706, OA-519, SDR27X1”: fatty acid synthase (EC:2.3.1.85 2.3.1.38 2.3.1.39 2.3.1.41 3.1.2.14 1.3.1.10 4.2.1.61 1.1.1.100)
- PRKA: symbol qual_PRKA; KEGG hsa:51422; KEGG hsa:53632; KEGG hsa:5562; KEGG hsa:5563; KEGG hsa:5564; KEGG hsa:5565; KEGG hsa:5571; GeneID 51422. Original Kegg Entry Description for “PRKAG2, AAKG, AAKG2, CMH6, H91620p, WPWS”: protein kinase, AMP-activated, gamma 2 non-catalytic subunit Description for “PRKAG3, AMPKG3”: protein kinase, AMP-activated, gamma 3 non-catalytic subunit Description for “PRKAA1, AMPK, AMPKa1, MGC33776, MGC57364”: protein kinase, AMP-activated, alpha 1 catalytic subunit Description for “PRKAA2, AMPK, AMPK2, AMPKa2, PRKAA”: protein kinase, AMP-activated, alpha 2 catalytic subunit (EC:2.7.11.1) Description for “PRKAB1, AMPK, HAMPKb, MGC17785”: protein kinase, AMP-activated, beta 1 non-catalytic subunit Description
- Starch: symbol qual_Starch; KEGG C00369; CHEBI:28017. Original Kegg Entry Starch Formula: (C12H20O10)n
- cAMP: symbol qual_cAMP; KEGG C00575; CHEBI:17489. Original Kegg Entry cAMP All given names: 3',5'-Cyclic AMP Cyclic adenylic acid Cyclic AMP Adenosine 3',5'-phosphate Adenosine 3',5'-cyclic phosphate cAMP Formula: C10H12N5O6P
- INS: symbol qual_INS; KEGG hsa:3630; GeneID 3630; OMIM:176730; Ensembl ENSG00000254647; UniProt P01308 INS; hgnc HGNC:6081. Original Kegg Entry Description for “INS, IDDM2, ILPR, IRDN, MODY10”: insulin
- Glucose: symbol qual_Glucose; KEGG C00031; CHEBI:4167. Original Kegg Entry Glucose All given names: D-Glucose Grape sugar Dextrose Glucose Formula: C6H12O6
- LIPE: symbol qual_LIPE; KEGG hsa:3991; GeneID 3991; OMIM:151750; Ensembl ENSG00000079435; UniProt Q05469 LIPE; hgnc HGNC:6621; EC 3.1.1.79. Original Kegg Entry Description for “LIPE, HSL, LHS”: lipase, hormone-sensitive (EC:3.1.1.79)
- PPP1: symbol qual_PPP1; KEGG hsa:5499; KEGG hsa:5500; KEGG hsa:5501; KEGG hsa:5506; KEGG hsa:5507; KEGG hsa:5509; KEGG hsa:79660; GeneID 5499. Original Kegg Entry Description for “PPP1CA, MGC15877, MGC1674, PP-1A, PP1alpha, PPP1A”: protein phosphatase 1, catalytic subunit, alpha isozyme (EC:3.1.3.16) Description for “PPP1CB, MGC3672, PP-1B, PP1beta, PPP1CD”: protein phosphatase 1, catalytic subunit, beta isozyme (EC:3.1.3.16 3.1.3.53) Description for “PPP1CC, PP-1G, PPP1G”: protein phosphatase 1, catalytic subunit, gamma isozyme (EC:3.1.3.16) Description for “PPP1R3A, GM, PP1G, PPP1R3”: protein phosphatase 1, regulatory subunit 3A (EC:3.1.3.16) Description for “PPP1R3C, PPP1R5”: protein phosphatase 1, regulatory subunit 3C Descriptio
- PKLR: symbol qual_PKLR; KEGG hsa:5313; GeneID 5313; OMIM:609712; Ensembl ENSG00000143627; UniProt P30613 PKLR; hgnc HGNC:9020; EC 2.7.1.40. Original Kegg Entry Description for “PKLR, PK1, PKL, PKR, PKRL, RPK”: pyruvate kinase, liver and RBC
- GYS: symbol qual_GYS; KEGG hsa:2997; KEGG hsa:2998; GeneID 2997; GeneID 2998; OMIM:138570; OMIM:138571; Ensembl ENSG00000104812; Ensembl ENSG00000111713. Original Kegg Entry Description for “GYS1, GSY, GYS”: glycogen synthase 1 (muscle) (EC:2.4.1.11) Description for “GYS2”: glycogen synthase 2 (liver) (EC:2.4.1.11)
- PHKA2: symbol qual_PHKA2; KEGG hsa:163688; KEGG hsa:51806; KEGG hsa:5255; KEGG hsa:5256; KEGG hsa:5257; KEGG hsa:5260; KEGG hsa:5261; KEGG hsa:801. Original Kegg Entry Description for “CALML6, CAGLP”: calmodulin-like 6 Description for “CALML5, CLSP”: calmodulin-like 5 Description for “PHKA1, MGC132604, PHKA”: phosphorylase kinase, alpha 1 (muscle) (EC:2.7.11.19) Description for “PHKA2, GSD9A, MGC133071, PHK, PYK, PYKL, XLG, XLG2”: phosphorylase kinase, alpha 2 (liver) (EC:2.7.11.19) Description for “PHKB, DKFZp781E15103, FLJ41698”: phosphorylase kinase, beta Description for “PHKG1, PHKG”: phosphorylase kinase, gamma 1 (muscle) (EC:2.7.11.19) Description for “PHKG2, GSD9C”: phosphorylase kinase, gamma 2 (testis) (EC:2.7.11.19 2.7.11.1 2.7.
- PRK: symbol qual_PRK; KEGG hsa:5566; KEGG hsa:5567; KEGG hsa:5568; KEGG hsa:5573; KEGG hsa:5575; KEGG hsa:5576; KEGG hsa:5577; KEGG hsa:5613. Original Kegg Entry Description for “PRKACA, MGC102831, MGC48865, PKACA”: protein kinase, cAMP-dependent, catalytic, alpha (EC:2.7.11.11) Description for “PRKACB, DKFZp781I2452, MGC41879, MGC9320, PKACB”: protein kinase, cAMP-dependent, catalytic, beta (EC:2.7.11.11) Description for “PRKACG, KAPG, PKACg”: protein kinase, cAMP-dependent, catalytic, gamma (EC:2.7.11.11) Description for “PRKAR1A, ADOHR, CAR, CNC, CNC1, DKFZp779L0468, MGC17251, PKR1, PPNAD1, PRKAR1, TSE1”: protein kinase, cAMP-dependent, regulatory, type I, alpha (tissue specific extinguisher 1) (EC:2.7.11.1) Description for “PRKA
- ACAC: symbol qual_ACAC; KEGG hsa:31; KEGG hsa:32; GeneID 31; GeneID 32; OMIM:200350; OMIM:601557; Ensembl ENSG00000132142; Ensembl ENSG00000076555. Original Kegg Entry Description for “ACACA, ACAC, ACACAD, ACC, ACC1, ACCA”: acetyl-CoA carboxylase alpha (EC:6.4.1.2 6.3.4.14) Description for “ACACB, ACC2, ACCB, HACC275”: acetyl-CoA carboxylase beta (EC:6.4.1.2 6.3.4.14)
- EIF4EBP1: symbol qual_EIF4EBP1; KEGG hsa:1978; GeneID 1978; OMIM:602223; Ensembl ENSG00000187840; UniProt Q13541 EIF4EBP1; hgnc HGNC:3288. Original Kegg Entry Description for “EIF4EBP1, 4E-BP1, 4EBP1, BP-1, MGC4316, PHAS-I”: eukaryotic translation initiation factor 4E binding protein 1
- RPS6: symbol qual_RPS6; KEGG hsa:6194; GeneID 6194; OMIM:180460; Ensembl ENSG00000137154; UniProt P62753 RPS6; UniProt A2A3R6; hgnc HGNC:10429. Original Kegg Entry Description for “RPS6, S6”: ribosomal protein S6
- PYG: symbol qual_PYG; KEGG hsa:5834; KEGG hsa:5836; KEGG hsa:5837; GeneID 5834; GeneID 5836; GeneID 5837; OMIM:138550; OMIM:613741. Original Kegg Entry Description for “PYGB, MGC9213”: phosphorylase, glycogen; brain (EC:2.4.1.1) Description for “PYGL, GSD6”: phosphorylase, glycogen, liver (EC:2.4.1.1) Description for “PYGM”: phosphorylase, glycogen, muscle (EC:2.4.1.1)
- FOXO1: symbol qual_FOXO1; KEGG hsa:2308; GeneID 2308; OMIM:136533; Ensembl ENSG00000150907; UniProt Q12778 FOXO1; hgnc HGNC:3819. Original Kegg Entry Description for “FOXO1, FKH1, FKHR, FOXO1A”: forkhead box O1
- RPTOR: symbol qual_RPTOR; KEGG hsa:57521; GeneID 57521; OMIM:607130; Ensembl ENSG00000141564; UniProt Q8N122 RPTOR; UniProt F5H7J5 RPTOR; UniProt Q6DKI0; hgnc HGNC:30287. Original Kegg Entry Description for “RPTOR, KIAA1303, KOG1, Mip1”: regulatory associated protein of MTOR, complex 1
- SOS: symbol qual_SOS; KEGG hsa:6654; KEGG hsa:6655; GeneID 6654; GeneID 6655; OMIM:182530; OMIM:601247; Ensembl ENSG00000115904; Ensembl ENSG00000100485. Original Kegg Entry Description for “SOS1, GF1, GGF1, GINGF, HGF, NS4”: son of sevenless homolog 1 (Drosophila) Description for “SOS2, FLJ25596”: son of sevenless homolog 2 (Drosophila)
- NRAS: symbol qual_NRAS; KEGG hsa:3265; KEGG hsa:3845; KEGG hsa:4893; GeneID 3265; GeneID 3845; GeneID 4893; OMIM:190020; OMIM:190070. Original Kegg Entry Description for “HRAS, C-BAS/HAS, C-H-RAS, C-HA-RAS1, CTLO, H-RASIDX, HAMSV, HRAS1, K-RAS, N-RAS, RASH1”: v-Ha-ras Harvey rat sarcoma viral oncogene homolog Description for “KRAS, C-K-RAS, K-RAS2A, K-RAS2B, K-RAS4A, K-RAS4B, KI-RAS, KRAS1, KRAS2, NS, NS3, RASK2”: v-Ki-ras2 Kirsten rat sarcoma viral oncogene homolog Description for “NRAS, ALPS4, N-ras, NRAS1, NS6”: neuroblastoma RAS viral (v-ras) oncogene homolog
- EIF4E: symbol qual_EIF4E; KEGG hsa:1977; KEGG hsa:253314; KEGG hsa:9470; GeneID 1977; GeneID 253314; GeneID 9470; OMIM:133440; OMIM:605895. Original Kegg Entry Description for “EIF4E, CBP, EIF4E1, EIF4EL1, EIF4F, MGC111573”: eukaryotic translation initiation factor 4E Description for “EIF4E1B, FLJ36951”: eukaryotic translation initiation factor 4E family member 1B Description for “EIF4E2, 4E-LP, 4EHP, EIF4EL3, IF4e”: eukaryotic translation initiation factor 4E family member 2
- MAP2K: symbol qual_MAP2K; KEGG hsa:5604; KEGG hsa:5605; GeneID 5604; GeneID 5605; OMIM:176872; OMIM:601263; Ensembl ENSG00000169032; Ensembl ENSG00000126934. Original Kegg Entry Description for “MAP2K1, MAPKK1, MEK1, MKK1, PRKMK1”: mitogen-activated protein kinase kinase 1 (EC:2.7.12.2) Description for “MAP2K2, FLJ26075, MAPKK2, MEK2, MKK2, PRKMK2”: mitogen-activated protein kinase kinase 2 (EC:2.7.12.2)
- SHC: symbol qual_SHC; KEGG hsa:25759; KEGG hsa:399694; KEGG hsa:53358; KEGG hsa:6464; GeneID 25759; GeneID 399694; GeneID 53358; GeneID 6464. Original Kegg Entry Description for “SHC2, SCK, SHCB, SLI”: SHC (Src homology 2 domain containing) transforming protein 2 Description for “SHC4, MGC34023, RaLP, SHCD”: SHC (Src homology 2 domain containing) family, member 4 Description for “SHC3, DKFZp686H1544, FLJ45325, N-Shc, NSHC, RAI, SHCC”: SHC (Src homology 2 domain containing) transforming protein 3 Description for “SHC1, FLJ26504, SHC, SHCA”: SHC (Src homology 2 domain containing) transforming protein 1
- TRIP10: symbol qual_TRIP10; KEGG hsa:9322; GeneID 9322; OMIM:604504; Ensembl ENSG00000125733; UniProt Q15642 TRIP10; hgnc HGNC:12304. Original Kegg Entry Description for “TRIP10, CIP4, HSTP, STOT, STP”: thyroid hormone receptor interactor 10
- INSR: symbol qual_INSR; KEGG hsa:3643; GeneID 3643; OMIM:147670; Ensembl ENSG00000171105; UniProt P06213 INSR; hgnc HGNC:6091; EC 2.7.10.1. Original Kegg Entry Description for “INSR, CD220, HHF5”: insulin receptor (EC:2.7.10.1)
- RPS6KB: symbol qual_RPS6KB; KEGG hsa:6198; KEGG hsa:6199; GeneID 6198; GeneID 6199; OMIM:608938; OMIM:608939; Ensembl ENSG00000108443; Ensembl ENSG00000175634. Original Kegg Entry Description for “RPS6KB1, PS6K, S6K, S6K1, STK14A, p70(S6K)-alpha, p70-S6K, p70-alpha”: ribosomal protein S6 kinase, 70kDa, polypeptide 1 (EC:2.7.11.1) Description for “RPS6KB2, KLS, P70-beta, P70-beta-1, P70-beta-2, S6K-beta2, S6K2, SRK, STK14B, p70(S6K)-beta, p70S6Kb”: ribosomal protein S6 kinase, 70kDa, polypeptide 2 (EC:2.7.11.1)
- GRB2: symbol qual_GRB2; KEGG hsa:2885; GeneID 2885; OMIM:108355; Ensembl ENSG00000177885; UniProt P62993 GRB2; UniProt B0LPF3; hgnc HGNC:4566. Original Kegg Entry Description for “GRB2, ASH, EGFRBP-GRB2, Grb3-3, MST084, MSTP084, NCKAP2”: growth factor receptor-bound protein 2
- BAD: symbol qual_BAD; KEGG hsa:572; GeneID 572; OMIM:603167; Ensembl ENSG00000002330; UniProt Q92934 BAD; UniProt Q6FH21 BAD; hgnc HGNC:936. Original Kegg Entry Description for “BAD, BBC2, BCL2L8”: BCL2-associated agonist of cell death
- TSC2: symbol qual_TSC2; KEGG hsa:7249; GeneID 7249; OMIM:191092; Ensembl ENSG00000103197; UniProt P49815 TSC2; hgnc HGNC:12363. Original Kegg Entry Description for “TSC2, FLJ43106, LAM, TSC4”: tuberous sclerosis 2
- BRAF: symbol qual_BRAF; KEGG hsa:369; KEGG hsa:5894; KEGG hsa:673; GeneID 369; GeneID 5894; GeneID 673; OMIM:311010; OMIM:164760. Original Kegg Entry Description for “ARAF, A-RAF, ARAF1, PKS2, RAFA1”: v-raf murine sarcoma 3611 viral oncogene homolog (EC:2.7.11.1) Description for “RAF1, CRAF, NS5, Raf-1, c-Raf”: v-raf-1 murine leukemia viral oncogene homolog 1 Description for “BRAF, B-RAF1, BRAF1, FLJ95109, MGC126806, MGC138284, NS7, RAFB1”: v-raf murine sarcoma viral oncogene homolog B1 (EC:2.7.11.1)
- PCK: symbol qual_PCK; KEGG hsa:5105; KEGG hsa:5106; GeneID 5105; GeneID 5106; OMIM:614168; OMIM:614095; Ensembl ENSG00000124253; Ensembl ENSG00000100889. Original Kegg Entry Description for “PCK1, MGC22652, PEPCK-C, PEPCK1, PEPCKC”: phosphoenolpyruvate carboxykinase 1 (soluble) (EC:4.1.1.32) Description for “PCK2, PEPCK, PEPCK-M, PEPCK2”: phosphoenolpyruvate carboxykinase 2 (mitochondrial) (EC:4.1.1.32)
- G6PC: symbol qual_G6PC; KEGG hsa:2538; KEGG hsa:57818; GeneID 2538; GeneID 57818; OMIM:613742; OMIM:608058; Ensembl ENSG00000131482; Ensembl ENSG00000152254. Original Kegg Entry Description for “G6PC, G6PC1, G6PT, GSD1, GSD1a, MGC163350”: glucose-6-phosphatase, catalytic subunit (EC:3.1.3.9) Description for “G6PC2, IGRP, MGC141936”: glucose-6-phosphatase, catalytic, 2 (EC:3.1.3.9)
- MTOR: symbol qual_MTOR; KEGG hsa:2475; GeneID 2475; OMIM:601231; Ensembl ENSG00000198793; UniProt P42345 MTOR; hgnc HGNC:3942; EC 2.7.11.1. Original Kegg Entry Description for “MTOR, FLJ44809, FRAP, FRAP1, FRAP2, RAFT1, RAPT1”: mechanistic target of rapamycin (serine/threonine kinase) (EC:2.7.11.1)
- PDE3: symbol qual_PDE3; KEGG hsa:5139; KEGG hsa:5140; GeneID 5139; GeneID 5140; OMIM:123805; OMIM:602047; Ensembl ENSG00000172572; Ensembl ENSG00000152270. Original Kegg Entry Description for “PDE3A, CGI-PDE, CGI-PDE_A, CGI-PDE-A, FLJ37884”: phosphodiesterase 3A, cGMP-inhibited (EC:3.1.4.17) Description for “PDE3B, HcGIP1, cGIPDE1”: phosphodiesterase 3B, cGMP-inhibited (EC:3.1.4.17)
- FBP: symbol qual_FBP; KEGG hsa:2203; KEGG hsa:8789; GeneID 2203; GeneID 8789; OMIM:611570; OMIM:603027; Ensembl ENSG00000165140; Ensembl ENSG00000130957. Original Kegg Entry Description for “FBP1, FBP”: fructose-1,6-bisphosphatase 1 (EC:3.1.3.11) Description for “FBP2, MGC142192”: fructose-1,6-bisphosphatase 2 (EC:3.1.3.11)
- EXOC7: symbol qual_EXOC7; KEGG hsa:23265; GeneID 23265; OMIM:608163; Ensembl ENSG00000182473; UniProt Q9UPT5 EXOC7; UniProt Q63HP7; hgnc HGNC:23214. Original Kegg Entry Description for “EXOC7, 2-5-3p, DKFZp686J04253, EX070, EXO70, EXOC1, Exo70p, FLJ40965, FLJ46415, YJL085W”: exocyst complex component 7
- PPARGC1A: symbol qual_PPARGC1A; KEGG hsa:10891; GeneID 10891; OMIM:604517; Ensembl ENSG00000109819; UniProt Q9UBK2 PPARGC1A; UniProt Q4W5M7 PPARGC1A; hgnc HGNC:9237. Original Kegg Entry Description for “PPARGC1A, LEM6, PGC-1(alpha), PGC-1v, PGC1, PGC1A, PPARGC1”: peroxisome proliferator-activated receptor gamma, coactivator 1 alpha
- SORBS1: symbol qual_SORBS1; KEGG hsa:10580; GeneID 10580; OMIM:605264; Ensembl ENSG00000095637; UniProt Q9BX66 SORBS1; hgnc HGNC:14565. Original Kegg Entry Description for “SORBS1, CAP, DKFZp451C066, DKFZp586P1422, FLAF2, FLJ12406, KIAA1296, R85FL, SH3D5, SH3P12, SORB1”: sorbin and SH3 domain containing 1
- RHEB: symbol qual_RHEB; KEGG hsa:6009; GeneID 6009; OMIM:601293; Ensembl ENSG00000106615; UniProt Q15382 RHEB; hgnc HGNC:10011. Original Kegg Entry Description for “RHEB, MGC111559, RHEB2”: Ras homolog enriched in brain
- AKT: symbol qual_AKT; KEGG hsa:10000; KEGG hsa:207; KEGG hsa:208; GeneID 10000; GeneID 207; GeneID 208; OMIM:611223; OMIM:164730. Original Kegg Entry Description for “AKT3, DKFZp434N0250, PKB-GAMMA, PKBG, PRKBG, RAC-PK-gamma, RAC-gamma, STK-2”: v-akt murine thymoma viral oncogene homolog 3 (protein kinase B, gamma) (EC:2.7.11.1) Description for “AKT1, AKT, MGC99656, PKB, PKB-ALPHA, PRKBA, RAC, RAC-ALPHA”: v-akt murine thymoma viral oncogene homolog 1 Description for “AKT2, PKBB, PKBBETA, PRKBB, RAC-BETA”: v-akt murine thymoma viral oncogene homolog 2
- PIK3: symbol qual_PIK3; KEGG hsa:23533; KEGG hsa:5290; KEGG hsa:5291; KEGG hsa:5293; KEGG hsa:5294; KEGG hsa:5295; KEGG hsa:5296; KEGG hsa:8503. Original Kegg Entry Description for “PIK3R5, F730038I15Rik, FLJ26116, FOAP-2, P101-PI3K, p101”: phosphoinositide-3-kinase, regulatory subunit 5 Description for “PIK3CA, MGC142161, MGC142163, PI3K, p110-alpha”: phosphoinositide-3-kinase, catalytic, alpha polypeptide Description for “PIK3CB, DKFZp779K1237, MGC133043, P110BETA, PI3K, PI3KBETA, PIK3C1”: phosphoinositide-3-kinase, catalytic, beta polypeptide (EC:2.7.1.153) Description for “PIK3CD, P110DELTA, PI3K, p110D”: phosphoinositide-3-kinase, catalytic, delta polypeptide (EC:2.7.1.153) Description for “PIK3CG, PI3CG, PI3K, PI3Kgamma, PIK3”: p
- RHOQ: symbol qual_RHOQ; KEGG hsa:23433; GeneID 23433; OMIM:605857; Ensembl ENSG00000119729; UniProt P17081 RHOQ; hgnc HGNC:17736. Original Kegg Entry Description for “RHOQ, ARHQ, RASL7A, TC10, TC10A”: ras homolog gene family, member Q
- GSK3B: symbol qual_GSK3B; KEGG hsa:2932; GeneID 2932; OMIM:605004; Ensembl ENSG00000082701; UniProt P49841 GSK3B; UniProt Q6FI27; hgnc HGNC:4617; EC 2.7.11.26. Original Kegg Entry Description for “GSK3B”: glycogen synthase kinase 3 beta
- SREBF1: symbol qual_SREBF1; KEGG hsa:6720; GeneID 6720; OMIM:184756; Ensembl ENSG00000072310; UniProt P36956 SREBF1; hgnc HGNC:11289. Original Kegg Entry Description for “SREBF1, SREBP-1c, SREBP1, bHLHd1”: sterol regulatory element binding transcription factor 1
- RAPGEF1: symbol qual_RAPGEF1; KEGG hsa:2889; GeneID 2889; OMIM:600303; Ensembl ENSG00000107263; UniProt Q13905 RAPGEF1; hgnc HGNC:4568. Original Kegg Entry Description for “RAPGEF1, C3G, DKFZp781P1719, GRF2”: Rap guanine nucleotide exchange factor (GEF) 1
- GCK: symbol qual_GCK; KEGG hsa:2645; KEGG hsa:3098; KEGG hsa:3099; KEGG hsa:3101; KEGG hsa:80201; GeneID 2645; GeneID 3098; GeneID 3099. Original Kegg Entry Description for “GCK, FGQTL3, GK, GLK, HHF3, HK4, HKIV, HXKP, LGLK, MODY2”: glucokinase (hexokinase 4) Description for “HK1, HK1-ta, HK1-tb, HK1-tc, HKI, HXK1”: hexokinase 1 Description for “HK2, DKFZp686M1669, HKII, HXK2”: hexokinase 2 (EC:2.7.1.1) Description for “HK3, HKIII, HXK3”: hexokinase 3 (white cell) (EC:2.7.1.1) Description for “HKDC1, FLJ22761, FLJ37767, MGC125688”: hexokinase domain containing 1 (EC:2.7.1.1)
- CRK: symbol qual_CRK; KEGG hsa:1398; KEGG hsa:1399; GeneID 1398; GeneID 1399; OMIM:164762; OMIM:602007; Ensembl ENSG00000167193; Ensembl ENSG00000099942. Original Kegg Entry Description for “CRK, CRKII”: v-crk sarcoma virus CT10 oncogene homolog (avian) Description for “CRKL”: v-crk sarcoma virus CT10 oncogene homolog (avian)-like
- PRKC: symbol qual_PRKC; KEGG hsa:5584; KEGG hsa:5590; GeneID 5584; GeneID 5590; OMIM:600539; OMIM:176982; Ensembl ENSG00000163558; Ensembl ENSG00000067606. Original Kegg Entry Description for “PRKCI, DXS1179E, MGC26534, PKCI, nPKC-iota”: protein kinase C, iota (EC:2.7.11.13) Description for “PRKCZ, PKC-ZETA, PKC2”: protein kinase C, zeta (EC:2.7.11.13)
- SH2B2: symbol qual_SH2B2; KEGG hsa:10603; GeneID 10603; OMIM:605300; UniProt O14492 SH2B2; hgnc HGNC:17381. Original Kegg Entry Description for “SH2B2, APS”: SH2B adaptor protein 2
- SLC2A4: symbol qual_SLC2A4; KEGG hsa:6517; GeneID 6517; OMIM:138190; Ensembl ENSG00000181856; UniProt P14672 SLC2A4; UniProt Q05BQ3 SLC2A4; hgnc HGNC:11009. Original Kegg Entry Description for “SLC2A4, GLUT4”: solute carrier family 2 (facilitated glucose transporter), member 4
- PDPK1: symbol qual_PDPK1; KEGG hsa:5170; GeneID 5170; OMIM:605213; Ensembl ENSG00000140992; UniProt O15530 PDPK1; hgnc HGNC:8816; EC 2.7.11.1. Original Kegg Entry Description for “PDPK1, MGC20087, MGC35290, PDK1, PRO0461”: 3-phosphoinositide dependent protein kinase-1 (EC:2.7.11.1)
- CBL: symbol qual_CBL; KEGG hsa:23624; KEGG hsa:867; KEGG hsa:868; GeneID 23624; GeneID 867; GeneID 868; OMIM:608453; OMIM:165360. Original Kegg Entry Description for “CBLC, CBL-3, CBL-SL, RNF57”: Cas-Br-M (murine) ecotropic retroviral transforming sequence c Description for “CBL, C-CBL, CBL2, NSLL, RNF55”: Cas-Br-M (murine) ecotropic retroviral transforming sequence Description for “CBLB, Cbl-b, DKFZp686J10223, DKFZp779A0729, DKFZp779F1443, FLJ36865, FLJ41152, RNF56”: Cas-Br-M (murine) ecotropic retroviral transforming sequence b
- IRS: symbol qual_IRS; KEGG hsa:3667; KEGG hsa:8471; KEGG hsa:8660; GeneID 3667; GeneID 8471; GeneID 8660; OMIM:147545; OMIM:603510. Original Kegg Entry Description for “IRS1, HIRS-1”: insulin receptor substrate 1 Description for “IRS4, IRS-4, PY160”: insulin receptor substrate 4 Description for “IRS2, IRS-2”: insulin receptor substrate 2
- Phosphatidylinositol-3,4,5-trisphosphate: symbol qual_Phosphatidylinositol345trisphosphate; KEGG C05981; CHEBI:16618. Original Kegg Entry 1,2-Diacyl-sn-glycero-3-phospho-(1'-myo-inositol-3',4',5'-bisphosphate) All given names: Phosphatidylinositol-3,4,5-trisphosphate 1-Phosphatidyl-1D-myo-inositol 3,4,5-trisphosphate 1,2-Diacyl-sn-glycero-3-phospho-(1'-myo-inositol-3',4',5'-bisphosphate) Formula: C11H20O22P4R2
- FLOT: symbol qual_FLOT; KEGG hsa:10211; KEGG hsa:2319; GeneID 10211; GeneID 2319; OMIM:606998; OMIM:131560; Ensembl ENSG00000137312; Ensembl ENSG00000132589. Original Kegg Entry Description for “FLOT1”: flotillin 1 Description for “FLOT2, ECS-1, ECS1, ESA, ESA1, M17S1”: flotillin 2
- Fatty acid biosynthesis: symbol qual_Fatty_acid_biosynthesis; KEGG hsa00061. Original Kegg Entry Fatty acid biosynthesis - Homo sapiens (human)
- Glycolysis / Gluconeogenesis: symbol qual_Glycolysis__Gluconeogenesis; KEGG hsa00010; GO:0006096; GO:0006094. Original Kegg Entry Glycolysis / Gluconeogenesis - Homo sapiens (human)
- Starch and sucrose metabolism: symbol qual_Starch_and_sucrose_metabolism; KEGG hsa00500; GO:0005982; GO:0005985. Original Kegg Entry Starch and sucrose metabolism - Homo sapiens (human)
- Apoptosis: symbol qual_Apoptosis; KEGG hsa04210; GO:0006915. Original Kegg Entry Apoptosis - Homo sapiens (human)
- MAPK signaling pathway: symbol qual_MAPK_signaling_pathway; KEGG hsa04010. Original Kegg Entry MAPK signaling pathway - Homo sapiens (human)
- Phosphatidylinositol signaling system: symbol qual_Phosphatidylinositol_signaling_system; KEGG hsa04070. Original Kegg Entry Phosphatidylinositol signaling system - Homo sapiens (human)
- undefined: symbol qual_undefined; KEGG hsa:7248; KEGG hsa:7249. Original Kegg Entry This species is a group, consisting of 2 components: TSC1 TSC2

Logical rules
- FLOT: 
   inputs: SORBS1 (regulates)
- CBL: 
   inputs: SH2B2 (dual effect)
- CBL: 
   inputs: RAPGEF1 (regulates)
- RHOQ: 
   inputs: EXOC7 (regulates)
- RHOQ: 
   inputs: TRIP10 (regulates)
- SH2B2: 
   inputs: INSR (activates)
- CBL: 
   inputs: INSR (activates)
- SHC: 
   inputs: INSR (activates)
- IRS: 
   inputs: INSR (activates)
- INSR: 
   inputs: INS (activates)
- INSR: 
   inputs: PTPRF (inhibits)
- IRS: 
   inputs: PTPRF (inhibits)
- SHC: 
   inputs: PTPRF (regulates)
- GRB2: 
   inputs: IRS (activates)
- PIK3: 
   inputs: IRS (activates)
- AKT: 
   inputs: PDPK1 (activates)
- RPS6KB: 
   inputs: PDPK1 (activates)
- PDE3: 
   inputs: AKT (activates)
- MTOR: 
   inputs: AKT (activates)
- FOXO1: 
   inputs: AKT (inhibits)
- GSK3B: 
   inputs: AKT (inhibits)
- BAD: 
   inputs: AKT (inhibits)
- TSC2: 
   inputs: AKT (inhibits)
- PPP1: 
   inputs: AKT (regulates)
- SLC2A4: 
   inputs: AKT (regulates)
- SLC2A4: 
   inputs: PRKC (activates)
- SREBF1: 
   inputs: PRKC (regulates)
- SLC2A4: 
   inputs: EXOC7 (regulates)
- SLC2A4: 
   inputs: TRIP10 (regulates)
- GYS: 
   inputs: GSK3B (inhibits)
- PHKA2: 
   inputs: PPP1 (inhibits)
- GYS: 
   inputs: PPP1 (activates)
- PYG: 
   inputs: PHKA2 (activates)
- Starch: 
   inputs: GYS (activates)
- LIPE: 
   inputs: PRK (activates)
- MTOR: 
   inputs: RHEB (activates)
- RPS6KB: 
   inputs: MTOR (activates)
- EIF4EBP1: 
   inputs: MTOR (inhibits)
- EIF4E: 
   inputs: EIF4EBP1 (inhibits)
- RPS6: 
   inputs: RPS6KB (activates)
- GRB2: 
   inputs: SHC (activates)
- SOS: 
   inputs: GRB2 (activates)
- NRAS: 
   inputs: SOS (activates)
- BRAF: 
   inputs: NRAS (activates)
- MAP2K: 
   inputs: BRAF (activates)
- MAPK (qual_MAPK_1): 
   inputs: MAP2K (activates)
- MKNK: 
   inputs: MAPK (qual_MAPK_1) (activates)
- ELK1: 
   inputs: MAPK (qual_MAPK_1) (activates)
- EIF4E: 
   inputs: MKNK (activates)
- PPARGC1A: 
   inputs: FOXO1 (regulates)
- ACAC: 
   inputs: PRKA (inhibits)
- RHOQ: 
   inputs: RAPGEF1 (activates)
- RHOQ: 
   inputs: CRK (activates)
- INSR: 
   inputs: SOCS (inhibits)
- INSR: 
   inputs: PTPN1 (inhibits)
- IRS: 
   inputs: PTPN1 (inhibits)
- IRS: 
   inputs: MAPK (qual_MAPK) (inhibits)
- IRS: 
   inputs: IKBKB (inhibits)
- Starch: 
   inputs: PYG (inhibits)
- Glucose: 
   inputs: SLC2A4 (regulates)
- PRKC: 
   inputs: PIK3 (activates)
- PDPK1: 
   inputs: PIK3 (activates)
- MTOR: 
   inputs: PIK3 (activates)
- ACAC: 
   inputs: SREBF1 (activates)
- FASN: 
   inputs: SREBF1 (activates)
- PKLR: 
   inputs: SREBF1 (activates)
- GCK: 
   inputs: SREBF1 (activates)
- G6PC: 
   inputs: FOXO1 (activates)
- FBP: 
   inputs: FOXO1 (activates)
- PCK: 
   inputs: FOXO1 (activates)
- RHEB: 
   inputs: undefined (inhibits)
- cAMP: 
   inputs: PDE3 (inhibits)
- PRK: 
   inputs: cAMP (activates)
- Phosphatidylinositol-3,4,5-trisphosphate: 
   inputs: INPP5D (inhibits)
- Phosphatidylinositol-3,4,5-trisphosphate: 
   inputs: INPP5K (inhibits)
- PRKC: 
   inputs: PDPK1 (activates)